Diacylglycerylhomoserine (cpd19438) in ModelSEED biochemistry

formula C9H13NO7R2, charge 0; SMILES *C(=O)OCC(COCCC([NH3+])C(=O)[O-])OC(*)=O

Synonyms: DGHS

KEGG C18168

Formed in:
- S-Adenosyl-L-methionine + 1,2-Diacyl-sn-glycerol <=> H+ + 5-Methylthioadenosine + Diacylglycerylhomoserine (rxn15942)
Consumed in:
- 3 S-Adenosyl-L-methionine + Diacylglycerylhomoserine <=> 3 S-Adenosyl-homocysteine + 3 H+ + Diacylglyceryl-N,N,N-trimethylhomoserine (rxn15943)